ESM1 (Homo sapiens): relations recorded in Comparative Toxicogenomics Database
This database curates links between chemicals and genes. Its gene-to-gene pairs are inferred by rule, often only because both genes are linked to the same chemical, so the cited papers may not show a direct effect.

ESM1 has its expression controlled by TGFB1 [PMID 30165855].
ESM1 is affected by 1-nitropyrene [PMID 19041380]; 17beta-estradiol [PMID 30165855]; 2,2',5,5'-tetrachlorobiphenyl [PMID 36804509]; 4,4'-sulfonyldiphenol [PMID 31601247]; Arsenic [PMID 24675094]; CGP 52608 [PMID 28238834]; aflatoxin B1 [PMID 27153756]; all-trans-retinoic acid [PMID 18922099]; ampicillin [PMID 21632981]; benzo[a]pyrene [PMID 21569818, 22316170, 27901495]; benzo[a]pyrene diol epoxide I [PMID 20382639]; bisphenol A [PMID 29275510, 32145629, 34947998]; boron molecular entity [PMID 30684454]; cadmium atom [PMID 36321828]; cisplatin [PMID 21858171]; cobalt dichloride [PMID 19320972]; copper(II) sulfate [PMID 19549813]; diallyl trisulfide [PMID 34995734]; doxorubicin [PMID 29803840]; formaldehyde [PMID 28937961]; fulvestrant [PMID 31601247]; genistein [PMID 22228119]; methylisothiazolinone [PMID 31629900]; methylmercury chloride [PMID 23179753]; mifepristone [PMID 17584828].
ESM1 is affected by mono(2-ethylhexyl) phthalate [PMID 36695872]; perfluorononanoic acid [PMID 32916415]; piroxicam [PMID 21858171]; quercetin [PMID 21632981]; quinolin-8-ol [PMID 21632981]; silicon dioxide [PMID 23806026]; tert-butyl hydroperoxide [PMID 15336504]; tetrachloro-1,4-benzoquinone [PMID 24214992].
ESM1 is in a complex with RORA.